MNXR197348: L-Xylulose exchange

Reaction: L-xylulose [side 1] = L-xylulose [side 2]
Mass and charge balanced. Transport between compartments.
Compounds:
- L-xylulose (MNXM1371095; chebi:17399), C5H10O5, charge 0, SMILES O=C(CO)[C@H](O)[C@@H](O)CO

The same reaction in each source database:
- BiGG EX_xylu__L_e (L-Xylulose exchange): L-Xylulose [model boundary] = L-Xylulose [extracellular]
- BiGG XYLULte (Assumed Passive Diffusion into Extracellular Space): L-Xylulose [extracellular] = L-Xylulose [cytosol]
- BiGG XYLUtex (L-xylulose transport via diffusion (extracellular to periplasm)): L-Xylulose [periplasm] = L-Xylulose [extracellular]
- VMH XYLULte: L-xylulose [cytosol] => L-xylulose [extracellular]
